Type: complex
Organism: Homo sapiens

Curated causal relations that act on it:
1. NONO (Non-POU domain-containing octamer-binding protein) is a component of [this complex].
  Evidence (PMID 9756848; Homo sapiens, A-431 cell): We show that the psf/p54 dimer has pronounced stimulatory effect on dna catalysis by topoisomerase i
2. SFPQ (Splicing factor, proline- and glutamine-rich) is a component of [this complex].
  Evidence (PMID 9756848; Homo sapiens): We show that the psf/p54 dimer has pronounced stimulatory effect on dna catalysis by topoisomerase i

Regulated entity: NONO/SFPQ
Identifier: SIGNOR-C62
Members: SFPQ, NONO